WWOX: pathway-derived functional interactions
Reactome functional interaction network. Organism: Homo sapiens.

WWOX acts on [activation] TP73.
WWOX inhibits (-) [inhibition] YAP1.
WWOX is acted on by [activation, same complex, shared input] ERBB4.
WWOX is acted on by [expression control] BATF, BCL11A, IRF4, JUND, MEF2A, MEF2C, NFKB1, PAX5, POU2F2, SP1, SPI1, SRF, TCF12.
WWOX is functionally linked, without direction, to [same complex, same reaction, shared input] TFAP2C.